HDAC4 in cardiac hypertrophy
Histone deacetylase 4: A therapeutic target for cardiovascular diseases (Review). Xiaotong Ma, et al. Int J Mol Med. 2025 Oct;56(4). PMC12339173, F3

Role of HDAC4 in cardiac hypertrophy. Most studies have shown that AngII induces cardiac hypertrophy, and HDAC4 can promote the expression of ANP, BNP, β-MHC and ANF, thereby contributing to myocardial hypertrophy. It is well established that the CaMKII/HDAC4/MEF2C axis, as a classical signaling pathway, plays a crucial role in exacerbating cardiac hypertrophy. Additionally, HDAC4 mediates the effects of WWP1, CKIP-1, lncRNA MHRT and FGF23 in the progression of myocardial hypertrophy. HDAC4, histone deacetylase 4; AngII, angiotensinII; PP2A, phosphatase-2A; CKIP-1, casein kinase-2 interacting protein-1; WWP1, WW domain-containing E3 ubiquitin protein ligase 1; DVL2, disheveled segment polarity protein 2; CaMKII, calcium/calmodulin-dependent protein kinase II; MEF2C, myocyte enhancer factor 2C; ANP, atrial natriuretic peptide; BNP, brain natriuretic peptide; β-MHC, β-myosin heavy chain; ANF, atrial natriuretic factor; MHRT, myosin heavy chain associated RNA transcript; SP1, specificity protein 1; SIRT1, sirtuin1; PGC1-α, proliferator-activated receptor γ coactivator 1α; PPARα, peroxisome proliferator-activated receptor α; ERβ, estrogen receptor β; GLP-1, glucagon-like peptide-1; Nox4, NADPH oxidase 4; FGF23, fibroblast growth factor 23; IP3, inositol 1,4,5-triphosphate; Gal-1, galectin-1; LTCC, L-type calcium channel; Nppa, natriuretic peptide A; Myh7, myosin heavy chain 7

Automatic matches of the figure's words to Homo sapiens gene names (unchecked): WWP1, MHRT, DVL2, SP1, HDAC4, MEF2C, SIRT1, NOX4, ACTA1, MYH7, RCAN1
